pathway: Amino sugar and nucleotide sugar metabolism

ModelSEED model template for Gram-positive bacteria, version 7. Each reaction is followed by the functional roles that bring it into a model.

H2O + Chitobiose => 2 N-Acetyl-D-glucosamine (rxn00016; conditional)
  requires: Beta-hexosaminidase (EC 3.2.1.52) OR Beta N-acetyl-glucosaminidase (EC 3.2.1.52)
H2O + N-Acetyl-D-glucosamine <=> Acetate + GLUM (rxn00891; conditional)
Acetyl-CoA + GLUM => CoA + H+ + N-Acetyl-D-glucosamine (rxn00895; conditional)
ATP + N-Acetyl-D-glucosamine => ADP + H+ + N-Acetyl-D-glucosamine 6-phosphate (rxn00892; conditional)
  requires: predicted N-acetylglucosamine kinase, glucokinase-like (EC 2.7.1.59) OR N-acetyl-D-glucosamine kinase (EC 2.7.1.59)
H2O + N-Acetyl-D-glucosamine 6-phosphate <=> Acetate + D-Glucosamine phosphate (rxn01484; conditional)
  requires: N-acetylglucosamine-6-phosphate deacetylase (EC 3.5.1.25) OR N-acetylgalactosamine-6-phosphate deacetylase
H2O + D-Glucosamine phosphate => NH3 + D-fructose-6-phosphate (rxn00552; conditional)
  requires: Glucosamine-6-phosphate deaminase (EC 3.5.99.6) OR Glucosamine-6-phosphate deaminase [isomerizing], alternative (EC 3.5.99.6)
L-Glutamine + D-fructose-6-phosphate <=> L-Glutamate + D-Glucosamine phosphate (rxn00555; conditional)
  requires: Glutamine--fructose-6-phosphate aminotransferase [isomerizing] (EC 2.6.1.16)
Acetyl-CoA + D-Glucosamine phosphate => CoA + H+ + N-Acetyl-D-glucosamine 6-phosphate (rxn01483; conditional)
  requires: Glucosamine 6-phosphate N-acetyltransferase (EC 2.3.1.4)
N-Acetyl-D-glucosamine 6-phosphate <=> N-Acetyl-D-glucosamine1-phosphate (rxn01505; conditional)
  requires: Phosphoacetylglucosamine mutase (EC 5.4.2.3)
UTP + N-Acetyl-D-glucosamine1-phosphate => PPi + UDP-N-acetylglucosamine (rxn00293; conditional)
  requires: (Glucosamine-1-phosphate N-acetyltransferase (EC 2.3.1.157) AND N-acetylglucosamine-1-phosphate uridyltransferase (EC 2.7.7.23)) OR N-acetylglucosamine-1-phosphate uridyltransferase eukaryotic (EC 2.7.7.23)
H2O + UDP-N-acetylglucosamine => UDP + N-Acetyl-D-mannosamine (rxn00292; conditional)
  requires: UDP-N-acetylglucosamine 2-epimerase (EC 5.1.3.14) OR UDP-N-acetylglucosamine 2-epimerase (hydrolyzing) (EC 3.2.1.183)
H2O + Phosphoenolpyruvate + N-Acetyl-D-mannosamine => Phosphate + Neu5Ac (rxn01316; conditional)
  requires: N-acetylneuraminate synthase (EC 2.5.1.56)
CTP + Neu5Ac => PPi + H+ + CMP-N-acetylneuraminate (rxn00827; conditional)
  requires: N-Acetylneuraminate cytidylyltransferase (EC 2.7.7.43)
UDP-glucose <=> UDP-galactose (rxn00214; conditional)
  requires: UDP-glucose 4-epimerase (EC 5.1.3.2)
H2O + 2 NAD + UDP-galactose <=> 2 NADH + 3 H+ + UDPgalacturonate (rxn00354; gapfilling)
PPi + UDPgalacturonate <=> UTP + D-Galacturonate 1-phosphate (rxn01909; conditional)
UTP + D-Galactose 1-phosphate => PPi + UDP-galactose (rxn00355; conditional)
  requires: Galactose-1-phosphate uridylyltransferase (EC 2.7.7.10)
UDP-glucose + D-Galactose 1-phosphate <=> UDP-galactose + Glucose-1-phosphate (rxn00701; conditional)
  requires: UDP-glucose---hexose-1-phosphate uridylyltransferase (EC 2.7.7.12) AND Galactose-1-phosphate uridylyltransferase (EC 2.7.7.10) AND Galactose-1-phosphate uridylyltransferase (EC 2.7.7.12)
ATP + Glucose-1-phosphate => PPi + ADPglucose (rxn00695; conditional)
  requires: Glucose-1-phosphate adenylyltransferase (EC 2.7.7.27) AND Glycogen biosynthesis protein GlgD, glucose-1-phosphate adenylyltransferase family
UDP-glucose <=> H2O + UDP-4-oxo-6-deoxy-D-glucose (rxn00215; conditional)
  requires: UDP-glucose 4,6-dehydratase (EC 4.2.1.76)
ATP + Galactose => ADP + H+ + D-Galactose 1-phosphate (rxn00808; conditional)
  requires: Galactokinase (EC 2.7.1.6)
ATP + alpha-D-Galactose <=> ADP + H+ + D-Galactose 1-phosphate (rxn15121; conditional)
  requires: Galactokinase (EC 2.7.1.6)
ATP + D-Mannose => ADP + H+ + D-mannose-6-phosphate (rxn00975; conditional)
  requires: Hexokinase (EC 2.7.1.1)
D-mannose-6-phosphate <=> D-Mannose1-phosphate (rxn01329; conditional)
  requires: Phosphomannomutase (EC 5.4.2.8) OR Phosphomannomutase (EC 5.4.2.8) => Colanic acid
GDP + D-Mannose1-phosphate => Phosphate + GDP-mannose (rxn00640; conditional)
  requires: Mannose-1-phosphate guanylyltransferase (GDP) (EC 2.7.7.22) OR Mannose-1-phosphate guanylyltransferase (EC 2.7.7.13 ) OR Mannose-1-phosphate guanylyltransferase (EC 2.7.7.13) => Colanic acid
H2O + 2 NAD + GDP-mannose <=> 2 NADH + 3 H+ + GDP-D-mannuronate (rxn00638; conditional)
  requires: GDP-mannose 6-dehydrogenase (EC 1.1.1.132)
H+ + UDPglucuronate => CO2 + UDP-xylose (rxn01007; conditional)
  requires: UDP-glucuronate decarboxylase (EC 4.1.1.35)
UTP + alpha-D-Xylose 1-phosphate => PPi + H+ + UDP-xylose (rxn01074; conditional)
UDP-L-arabinose <=> UDP-xylose (rxn01075; conditional)
UDPglucuronate <=> UDPgalacturonate (rxn01008; conditional)
H+ + UDPgalacturonate => CO2 + UDP-L-arabinose (rxn01910; conditional)
UTP + beta-L-Arabinose 1-phosphate => PPi + UDP-L-arabinose (rxn06306; conditional)
H+ + UDPglucuronate => CO2 + UDP-apiose (rxn01009; gapfilling)
UDPglucuronate <=> UDP-L-iduronate (rxn01010; conditional)
ATP + L-Arabinose => ADP + H+ + beta-L-Arabinose 1-phosphate (rxn01287; conditional)
ATP + D-Galacturonate => ADP + H+ + D-Galacturonate 1-phosphate (rxn01455; conditional)
D-Glucosamine1-phosphate <=> D-Glucosamine phosphate (rxn01485; conditional)
  requires: Phosphoglucosamine mutase (EC 5.4.2.10)
ATP + GLUM => ADP + H+ + D-Glucosamine phosphate (rxn01439; conditional)
ATP + L-Fucose => ADP + H+ + L-Fucose 1-phosphate (rxn02262; conditional)
GTP + L-Fucose 1-phosphate => PPi + GDP-L-fucose (rxn01431; conditional)
NADP + GDP-L-fucose <=> NADPH + H+ + GDP-4-dehydro-D-rhamnose (rxn03962; conditional)
  requires: GDP-L-fucose synthetase (EC 1.1.1.271)
NAD + GDP-6-deoxy-D-talose <=> NADH + H+ + GDP-4-dehydro-D-rhamnose (rxn02437; conditional)
NAD + GDP-D-rhamnose <=> NADH + H+ + GDP-4-dehydro-D-rhamnose (rxn02438; conditional)
NADP + GDP-6-deoxy-D-talose <=> NADPH + H+ + GDP-4-dehydro-D-rhamnose (rxn02439; conditional)
NADP + GDP-D-rhamnose <=> NADPH + H+ + GDP-4-dehydro-D-rhamnose (rxn02440; conditional)
H2O + NAD + CDP-4-dehydro-3,6-dideoxy-D-glucose <=> NADH + H+ + CDP-4-dehydro-6-deoxy-D-glucose (rxn02432; conditional)
H2O + NADP + CDP-4-dehydro-3,6-dideoxy-D-glucose <=> NADPH + H+ + CDP-4-dehydro-6-deoxy-D-glucose (rxn02433; conditional)
CTP + NeuNGc => PPi + H+ + CMP-NeuNGc (rxn02943; conditional)
NADPH + H+ + CDP-4-dehydro-3,6-dideoxy-D-glucose <=> NADP + CDPparatose (rxn02974; gapfilling)
CDPparatose <=> CDPtyvelose (rxn02975; conditional)
  requires: CDP-paratose 2-epimerase (EC 5.1.3.10)
Acetyl-CoA + D-Glucosamine1-phosphate => CoA + H+ + N-Acetyl-D-glucosamine1-phosphate (rxn03638; conditional)
  requires: Glucosamine-1-phosphate N-acetyltransferase (EC 2.3.1.157) AND N-acetylglucosamine-1-phosphate uridyltransferase (EC 2.7.7.23)
UDP-glucose + Sulfite <=> H2O + UDP-6-sulfoquinovose (rxn04027; conditional)
D-Mannose + Protein N-pros-phosphohistidine <=> D-mannose-6-phosphate + Protein histidine (rxn06201; conditional)
D-Glucose + Protein N-pros-phosphohistidine <=> D-glucose-6-phosphate + Protein histidine (rxn06231; conditional)
Glucose-1-phosphate <=> D-glucose-6-phosphate (rxn00704; conditional)
  requires: Phosphoglucomutase (EC 5.4.2.2)
NAD + UDPglucuronate => NADH + CO2 + UDP-L-Ara4O (rxn07473; conditional)
  requires: UDP-glucuronic acid dehydrogenase (UDP-4-keto-hexauronic acid decarboxylating) (EC 1.1.1.305) AND UDP-glucuronic acid oxidase (UDP-4-keto-hexauronic acid decarboxylating) (EC 1.1.1.305)
L-Glutamate + UDP-L-Ara4O <=> 2-Oxoglutarate + UDP-L-Ara4N (rxn07474; conditional)
  requires: UDP-4-amino-4-deoxy-L-arabinose--oxoglutarate aminotransferase (EC 2.6.1.87)
2-Oxoglutarate + UDP-2-acetamido-4-amino-2,4,6-trideoxyglucose <=> L-Glutamate + UDP-2-acetamido-4-dehydro-2,6-dideoxyglucose (rxn03122; conditional)
H2O + MurNAc 6-phosphate <=> H+ + D-Lactate + N-Acetyl-D-glucosamine 6-phosphate (rxn08044; conditional)
  requires: N-acetylmuramic acid 6-phosphate etherase OR N-acetylmuramic acid 6-phosphate etherase (EC 4.2.1.126)
N-Acetyl-D-glucosamine 6-phosphate <=> N-Acetylmannosamine 6-phosphate (rxn01506; conditional)
  requires: N-acetylmannosamine-6-phosphate 2-epimerase (EC 5.1.3.9)
Phosphate + N-Acetylneuraminate 9-phosphate <=> H2O + Phosphoenolpyruvate + H+ + N-Acetylmannosamine 6-phosphate (rxn03064; conditional)
H2O + N-Acetylneuraminate 9-phosphate => Phosphate + H+ + Neu5Ac (rxn01317; conditional)
Neu5Ac <=> Pyruvate + N-Acetyl-D-mannosamine (rxn01322; conditional)
  requires: N-acetylneuraminate lyase (EC 4.1.3.3)
ATP + N-Acetyl-D-mannosamine => ADP + H+ + N-Acetylmannosamine 6-phosphate (rxn01951; conditional)
  requires: N-acetylmannosamine kinase (EC 2.7.1.60)
NADPH + H+ + CDP-4-dehydro-3,6-dideoxy-D-glucose <=> NADP + CDP-abequose (rxn13999; conditional)
NADH + H+ + CDP-4-dehydro-3,6-dideoxy-D-glucose epimer <=> NAD + CDP-ascarylose (rxn14262; gapfilling)
NADPH + H+ + CDP-4-dehydro-3,6-dideoxy-D-glucose epimer <=> NADP + CDP-ascarylose (rxn14378; gapfilling)
ATP + alpha-D-Glucose <=> ADP + H+ + alpha-D-Glucose 6-phosphate (rxn15249; conditional)
  requires: Glucokinase (EC 2.7.1.2) OR Hexokinase (EC 2.7.1.1)
Glucose-1-phosphate <=> alpha-D-Glucose 6-phosphate (rxn20583; conditional)
  requires: Phosphoglucomutase (EC 5.4.2.2)
UDP-N-acetylglucosamine <=> UDP-N-acetyl-D-galactosamine (rxn00295; conditional)
  requires: UDP-N-acetylglucosamine 4-epimerase (EC 5.1.3.7) OR UDP-N-acetylglucosaminuronic acid 4-epimerase (EC 5.1.3.7)
H2O + 2 NAD + UDP-N-acetyl-D-galactosamine <=> 2 NADH + 3 H+ + UDP-N-acetyl-D-galactosaminuronic acid (rxn04703; gapfilling)
UDP-N-acetyl-D-glucosaminouronate <=> UDP-N-acetyl-D-galactosaminuronic acid (rxn14342; conditional)
UDP-N-acetylglucosamine <=> UDP-N-acetyl-D-mannosamine (rxn00297; conditional)
  requires: UDP-N-acetylglucosamine 2-epimerase (EC 5.1.3.14)
UDP + N-Acetyl-D-mannosamine <=> H2O + UDP-N-acetyl-D-mannosamine (rxn01953; conditional)
N-Acetyl-D-glucosamine <=> N-Acetyl-D-mannosamine (rxn00897; conditional)
  requires: N-acylglucosamine 2-epimerase (EC 5.1.3.8)
H2O + 2 NAD + UDP-N-acetylglucosamine <=> 2 NADH + 3 H+ + UDP-N-acetyl-D-glucosaminouronate (rxn00298; conditional)
  requires: UDP-N-acetyl-D-glucosamine 6-dehydrogenase (EC 1.1.1.136) OR UDP-N-acetylglucosamine 6-dehydrogenase (EC 1.1.1.136)
UDP-N-acetylglucosamine + Phosphoenolpyruvate => Phosphate + UDP-N-acetylglucosamine enolpyruvate (rxn00461; conditional)
  requires: UDP-N-acetylglucosamine 1-carboxyvinyltransferase (EC 2.5.1.7)
NAD + UDP-MurNAc <=> NADH + H+ + UDP-N-acetylglucosamine enolpyruvate (rxn02284; conditional)
GTP + D-Mannose1-phosphate => PPi + GDP-mannose (rxn00641; conditional)
  requires: Mannose-1-phosphate guanylyltransferase (EC 2.7.7.13 )
GDP-mannose => H2O + GDP-4-dehydro-D-rhamnose (rxn00642; conditional)
  requires: GDP-mannose 4,6-dehydratase (EC 4.2.1.47)
GTP + Glucose-1-phosphate => PPi + GDP-glucose (rxn00700; conditional)
CTP + Glucose-1-phosphate => PPi + CDP-glucose (rxn00702; conditional)
  requires: Glucose-1-phosphate cytidylyltransferase (EC 2.7.7.33)
CDP-glucose => H2O + CDP-4-dehydro-6-deoxy-D-glucose (rxn01750; conditional)
  requires: Similar to CDP-glucose 4,6-dehydratase (EC 4.2.1.45) OR CDP-glucose 4,6-dehydratase (EC 4.2.1.45)
NADP + UDP-MurNAc <=> NADPH + H+ + UDP-N-acetylglucosamine enolpyruvate (rxn02285; conditional)
  requires: UDP-N-acetylenolpyruvoylglucosamine reductase (EC 1.1.1.158) OR UDP-N-acetylenolpyruvoylglucosamine reductase (EC 1.3.1.98)
H2O + 2 NAD + UDP-N-acetyl-D-mannosamine <=> 2 NADH + 3 H+ + UDP-N-acetyl-D-mannosaminouronate (rxn02377; conditional)
  requires: UDP-N-acetyl-D-mannosamine dehydrogenase (EC 1.1.1.-) OR UDP-N-acetyl-D-mannosamine dehydrogenase (EC 1.1.1.336)
GLUM + Protein N-pros-phosphohistidine <=> D-Glucosamine phosphate + Protein histidine (rxn06202; conditional)
N-Acetyl-D-glucosamine + Protein N-pros-phosphohistidine <=> N-Acetyl-D-glucosamine 6-phosphate + Protein histidine (rxn06883; conditional)
10-Formyltetrahydrofolate + UDP-L-Ara4N <=> H+ + Tetrahydrofolate + UDP-L-Ara4FN (rxn07475; conditional)
  requires: UDP-4-amino-4-deoxy-L-arabinose formyltransferase (EC 2.1.2.13)
H+ + Undecaprenylphosphate + UDP-L-Ara4FN <=> UDP + Undecaprenyl phosphate alpha-L-Ara4FN (rxn07476; conditional)